Model Status (CellML model, repository ModelEngineering/ExplorerSB)

Publication: PMID 15505083

This CellML version of the model has been checked in COR and OpenCell. A stimulus protocol has been added to allow the model to simulate action potentials for 5 seconds. The units are consistent and the model runs to recreate the published results. The parameter 'tissue' has been added to switch between the original (default value 0) and 'tissue' (any other value, for example 1) models.
ABSTRACT: BACKGROUND: Computational biology is a powerful tool for elucidating arrhythmogenic mechanisms at the cellular level, where complex interactions between ionic processes determine behavior. A novel theoretical model of the canine ventricular epicardial action potential and calcium cycling was developed and used to investigate ionic mechanisms underlying Ca2+ transient (CaT) and action potential duration (APD) rate dependence. METHODS AND RESULTS: The Ca2+/calmodulin-dependent protein kinase (CaMKII) regulatory pathway was integrated into the model, which included a novel Ca2+-release formulation, Ca2+ subspace, dynamic chloride handling, and formulations for major ion currents based on canine ventricular data. Decreasing pacing cycle length from 8000 to 300 ms shortened APD primarily because of I(Ca(L)) reduction, with additional contributions from I(to1), I(NaK), and late I(Na). CaT amplitude increased as cycle length decreased from 8000 to 500 ms. This positive rate-dependent property depended on CaMKII activity. CONCLUSIONS: CaMKII is an important determinant of the rate dependence of CaT but not of APD, which depends on ion-channel kinetics. The model of CaMKII regulation may serve as a paradigm for modeling effects of other regulatory pathways on cell function.
The original paper reference is cited below:
Rate dependence and regulation of action potential and calcium transient in a canine cardiac ventricular cell model, Thomas J. Hund and Yoram Rudy, 2004, Circulation, 110, 3168-3174. PubMed ID: 15505083

Component Environment
  values: F = 96485 C per mole, K_o = 5.4 mM, Ca_o = 1.8 mM, Na_o = 140 mM, Cl_o = 100 mM, FonRT = 0.0374359 per mV, tissue = 1
Component cell
  values: V = -85.7818 mV, l = 0.01 cm, a = 0.0011 cm, stim_offset = 0 ms, stim_period = 1000 ms, stim_duration = 3 ms, stim_amplitude = -15 uA per uF
  vcell = 1000 * pi * a * a * l
  ageo = 2 * pi * a * a + 2 * pi * a * l
  Acap = ageo * 2
  vmyo = vcell * 0.68
  vmito = vcell * 0.26
  vsr = vcell * 0.06
  vnsr = vcell * 0.0552
  vjsr = vcell * 0.0048
  vss = vcell * 0.02
  AF = Acap / F
  past = floor(time / stim_period) * stim_period
  i_Stim = {stim_amplitude if time - past >= stim_offset and time - past <= stim_offset + stim_duration; otherwise 0}
  caiont = ICaL + ICab + IpCa - 2 * INaCa
  naiont = INa + 3 * INaCa + 3 * INaK + INal
  kiont = IKr + IKs + IK1 + IKp - 2 * INaK + Ito + 0.5 * i_Stim
  clont = IClb + Ito2 + 0.5 * i_Stim
  d(V)/dtime = -(naiont + kiont + caiont + clont)
Component INa
  values: H = 0.987318, m = 0.00135654, J = 0.991925
  GNa = {8.25 if tissue = 0; otherwise 4 * 8.25}
  gNa = GNa * m * m * m * H * J
  INa = gNa * (V - ENa)
  ah = {0 if V >= -40; otherwise 0.135 * exp((80 + V) / (-6.8))}
  aj = {0 if V >= -40; otherwise ((-127140) * exp(0.2444 * V) - 3.474e-05 * exp((-0.04391) * V)) * 1 * (V + 37.78) / (1 + exp(0.311 * (V + 79.23)))}
  bh = {1 / (0.13 * (1 + exp((V + 10.66) / (-11.1)))) if V >= -40; otherwise 3.56 * exp(0.079 * V) + 310000 * exp(0.35 * V)}
  bj = {0.3 * exp((-2.535e-07) * V) / (1 + exp((-0.1) * (V + 32))) if V >= -40; otherwise 0.1212 * exp((-0.01052) * V) / (1 + exp((-0.1378) * (V + 40.14)))}
  am = 0.32 * 1 * (V + 47.13) / (1 - exp((-0.1) * (V + 47.13)))
  bm = 0.08 * exp((-V) / 11)
  d(H)/dtime = ah * (1 - H) - bh * H
  d(m)/dtime = am * (1 - m) - bm * m
  d(J)/dtime = aj * (1 - J) - bj * J
Component ICaL
  values: d = 1.64013e-06, dp = 8.98231, f = 0.999962, fca = 0.978366, fca2 = 0.893053, f2 = 0.992235, pca = 0.000243 L per F ms, gacai = 1, gacao = 0.341
  ibarca = pca * 4 * (V - 15) * F * FonRT * (gacai * Ca_ss * exp(2 * (V - 15) * FonRT) - gacao * Ca_o) / (exp(2 * (V - 15) * FonRT) - 1)
  ICaL = {d^dp * f * f2 * fca * fca2 * ibarca if tissue = 0; otherwise d * f * f2 * fca * fca2 * ibarca}
  dss = 1 / (1 + exp((-(V - 4)) / 6.74))
  taud = 0.59 + 0.8 * exp(0.052 * (V + 13)) / (1 + exp(0.132 * (V + 13)))
  fss = 0.7 / (1 + exp((V + 17.12) / 7)) + 0.3
  f2ss = 0.77 / (1 + exp((V + 17.12) / 7)) + 0.23
  tauf = 1 / (0.2411 * exp(-(0.045 * (V - 9.6914))^2) + 0.0529)
  tauf2 = 1 / (0.0423 * exp(-(0.059 * (V - 18.5726))^2) + 0.0054)
  dpss = 9 - 8 / (1 + exp((-(V + 65)) / 3.4))
  fcass = 0.3 / (1 - ICaL / 0.05) + 0.55 / (1 + Ca_ss / 0.003) + 0.15
  fca2ss = 1 / (1 - ICaL / 0.01)
  taufca = 10 * CaMKactive / (0.15 + CaMKactive) + 1 / (1 + Ca_ss / 0.003) + 0.5
  taufca2 = 300 / (1 + exp((-ICaL - 0.175) / 0.04)) + 125
  d(d)/dtime = (dss - d) / taud
  d(dp)/dtime = (dpss - dp) / 10
  d(f)/dtime = (fss - f) / tauf
  d(f2)/dtime = (f2ss - f2) / tauf2
  d(fca)/dtime = (fcass - fca) / taufca
  d(fca2)/dtime = (fca2ss - fca2) / taufca2
Component IK1
  ak1 = 1.02 / (1 + exp(0.2385 * (V - EK - 59.215)))
  bk1 = (0.49124 * exp(0.08032 * (V - EK + 5.476)) + 1 * exp(0.06175 * (V - EK - 594.31))) / (1 + exp((-0.5143) * (V - EK + 4.753)))
  IK1 = 0.5 * sqrt(K_o / 5.4) * ak1 / (ak1 + bk1) * (V - EK)
Component IKr
  values: gkr_const = 0.0138542 mS per uF, xr = 7.24074e-06
  gkr = gkr_const * sqrt(K_o / 5.4)
  r = 1 / (1 + exp((V + 10) / 15.4))
  IKr = gkr * xr * r * (V - EK)
  xrss = 1 / (1 + exp((-(V + 10.085)) / 4.25))
  tauxr = 1 / (0.0006 * (V - 1.7384) / (1 - exp((-0.136) * (V - 1.7384))) + 0.0003 * (V + 38.3608) / (exp(0.1522 * (V + 38.3608)) - 1))
  d(xr)/dtime = (xrss - xr) / tauxr
Component IKs
  values: xs1 = 0.0198831, xs2 = 0.0198907
  gks = 0.0248975 * (1 + 0.6 / (1 + (3.8e-05 / Ca_i)^1.4))
  xss = 1 / (1 + exp((-(V - 10.5)) / 24.7))
  tauxs = 1 / (7.61e-05 * (V + 44.6) / (1 - exp((-9.97) * (V + 44.6))) + 0.00036 * (V - 0.55) / (exp(0.128 * (V - 0.55)) - 1))
  IKs = gks * xs1 * xs2 * (V - EKs)
  d(xs1)/dtime = (xss - xs1) / tauxs
  d(xs2)/dtime = (xss - xs2) / tauxs / 2
Component Ito
  values: gitodv = 0.19 mS per uF, ydv = 0.0139708, ydv2 = 0.999965, zdv = 0.829206
  rv = exp(V / 300)
  ay = 25 * exp((V - 40) / 25) / (1 + exp((V - 40) / 25))
  by = 25 * exp((-(V + 90)) / 25) / (1 + exp((-(V + 90)) / 25))
  ay2 = 0.03 / (1 + exp((V + 60) / 5))
  by2 = 0.2 * exp((V + 25) / 5) / (1 + exp((V + 25) / 5))
  ay3 = 0.00225 / (1 + exp((V + 60) / 5))
  by3 = 0.1 * exp((V + 25) / 5) / (1 + exp((V + 25) / 5))
  Ito = gitodv * ydv^3 * ydv2 * zdv * rv * (V - EK)
  d(ydv)/dtime = ay * (1 - ydv) - by * ydv
  d(ydv2)/dtime = ay2 * (1 - ydv2) - by2 * ydv2
  d(zdv)/dtime = ay3 * (1 - zdv) - by3 * zdv
Component INaK
  values: kmnai = 10 mM, kmko = 1.5 mM, ibarnak = 0.61875 uA per uF
  sigma = (exp(Na_o / 67.3) - 1) / 7
  fnak = 1 / (1 + 0.1245 * exp((-0.1) * V * FonRT) + 0.0365 * sigma * exp((-V) * FonRT))
  INaK = ibarnak * fnak * 1 / (1 + (kmnai / Na_i)^2) * K_o / (K_o + kmko)
Component INaCa
  values: KmCa = 0.000125 mM, NCXmax = 4.5 uA per uF, ksat = 0.27, eta = 0.35, KmNai = 12.3 mM, KmNao = 87.5 mM, KmCai = 0.0036 mM, KmCao = 1.3 mM
  ca_i_NaCa = 1.5 * Ca_i
  allo = 1 / (1 + (KmCa / ca_i_NaCa)^2)
  num = Na_i^3 * Ca_o * exp(eta * V * FonRT) - Na_o^3 * ca_i_NaCa * exp((eta - 1) * V * FonRT)
  denom1 = 1 + ksat * exp((eta - 1) * V * FonRT)
  denom2 = KmCao * Na_i^3 + KmNao^3 * ca_i_NaCa + KmNai^3 * Ca_o * (1 + ca_i_NaCa / KmCai)
  denom3 = KmCai * Na_o^3 * (1 + (Na_i / KmNai)^3) + Na_i^3 * Ca_o + Na_o^3 * ca_i_NaCa
  INaCa = NCXmax * allo * num / (denom1 * (denom2 + denom3))
Component IKp
  IKp = 0.00276 * (V - EK) / (1 + exp((7.488 - V) / 5.98))
Component IpCa
  values: ibarpca = 0.0575 uA per uF, kmpca = 0.0005 mM
  IpCa = ibarpca * Ca_i / (kmpca + Ca_i)
Component ICab
  ICab = 1.99508e-07 * 4 * V * F * FonRT * (Ca_i * exp(2 * V * FonRT) - 0.341 * Ca_o) / (exp(2 * V * FonRT) - 1)
Component Ito2
  values: PCl = 4e-07 L per F ms, AA = 0.000816605, Kmto2 = 0.1502 mM
  Ito2_max = PCl * V * F * FonRT * (Cl_i - Cl_o * exp(V * FonRT)) / (1 - exp(V * FonRT))
  AAss = 1 / (1 + Kmto2 / Ca_ss)
  Ito2 = Ito2_max * AA
  d(AA)/dtime = (AAss - AA) / 1
Component IClb
  values: GClb = 0.000225 mS per uF
  IClb = GClb * (V - ECl)
Component INal
  values: GNaL = 0.0065 mS per uF, mL = 0.00135654, hL = 0.261307
  INal = GNaL * mL^3 * hL * (V - ENa)
  amL = 0.32 * 1 * (V + 47.13) / (1 - exp((-0.1) * (V + 47.13)))
  bmL = 0.08 * exp((-V) / 11)
  hLss = 1 / (1 + exp((V + 91) / 6.1))
  d(mL)/dtime = amL * (1 - mL) - bmL * mL
  d(hL)/dtime = (hLss - hL) / 600
Component reversal_potentials
  values: prnak = 0.01833
  ENa = ln(Na_o / Na_i) / FonRT
  EK = ln(K_o / K_i) / FonRT
  EKs = ln((K_o + prnak * Na_o) / (K_i + prnak * Na_i)) / FonRT
  ECl = (-ln(Cl_o / Cl_i)) / FonRT
Component Irel
  values: dtau_rel_max = 10 ms, CaMK0 = 0.05, Km = 0.0015 mM, KmCaMK = 0.15, CaMKtrap = 0.0211237, ro = 0, ri = 0.862667
  CaMKbound = CaMK0 * (1 - CaMKtrap) / (1 + Km / Ca_ss)
  CaMKactive = CaMKbound + CaMKtrap
  Grel = 3000 * vg
  vg = {1 / (1 + exp((ibarca + 13) / 5)) if tissue = 0; otherwise 1}
  cafac = 1 / (1 + exp((ICaL + 0.05) / 0.015))
  dro_inf = Ca_jsr^1.9 / (Ca_jsr^1.9 + (49.28 * Ca_ss / (Ca_ss + 0.0028))^1.9)
  dtau_rel = dtau_rel_max * CaMKactive / (KmCaMK + CaMKactive)
  ross = dro_inf / ((1 / ICaL)^2 + 1)
  riss = 1 / (1 + exp((Ca_ss - 0.0004 + 0.002 * cafac) / 2.5e-05))
  tauri = 3 + dtau_rel + (350 - dtau_rel) / (1 + exp((Ca_ss - 0.003 + 0.003 * cafac) / 0.0002))
  irelcicr = Grel * ro * ri * (Ca_jsr - Ca_ss)
  d(ro)/dtime = (ross - ro) / 3
  d(ri)/dtime = (riss - ri) / tauri
  d(CaMKtrap)/dtime = 0.05 * CaMKactive * (CaMKactive - CaMKtrap) - 0.00068 * CaMKtrap
Component Iup_Ileak
  values: dKmPLBmax = 0.00017 mM, dJupmax = 0.75, iupmax = 0.004375 mM per ms, Kmup = 0.00092 mM, nsrmax = 15 mM
  dKmPLB = dKmPLBmax * CaMKactive / (KmCaMK + CaMKactive)
  dJup = dJupmax * CaMKactive / (KmCaMK + CaMKactive)
  iup = (dJup + 1) * iupmax * Ca_i / (Ca_i + Kmup - dKmPLB)
  ileak = iupmax * Ca_nsr / nsrmax
Component Idiff_Itr
  idiff = (Ca_ss - Ca_i) / 0.2
  itr = (Ca_nsr - Ca_jsr) / 120
Component Na
  values: Na_i = 12.9724 mM, CTNaClmax = 9.8443e-06 mM per ms
  CTNaCl = CTNaClmax * (ENa - ECl)^4 / ((ENa - ECl)^4 + 87.8251^4)
  d(Na_i)/dtime = (-naiont) * AF / vmyo + CTNaCl
Component K
  values: K_i = 135.47 mM, CTKClmax = 7.0756e-06 mM per ms
  CTKCl = CTKClmax * (EK - ECl) / (EK - ECl + 87.8251)
  d(K_i)/dtime = (-kiont) * AF / vmyo + CTKCl
Component Cl
  values: Cl_i = 15.5921 mM
  d(Cl_i)/dtime = clont * AF / vmyo + CTNaCl + CTKCl
Component Ca
  values: Ca_i = 0.000121317 mM, Ca_jsr = 1.73758 mM, Ca_nsr = 1.83282 mM, Ca_ss = 0.000122713 mM, kmt = 0.0005 mM, kmc = 0.00238 mM, tbar = 0.07 mM, cbar = 0.05 mM, kmcsqn = 0.8 mM, csqnbar = 10 mM, BSRmax = 0.047 mM, KmBSR = 0.00087 mM, BSLmax = 1.124 mM, KmBSL = 0.0087 mM
  d(Ca_i)/dtime = bmyo * ((-(ICab + IpCa - 2 * INaCa)) * AF / (vmyo * 2) + (ileak - iup) * vnsr / vmyo + idiff * vss / vmyo)
  d(Ca_ss)/dtime = bss * ((-ICaL) * AF / (vss * 2) + irelcicr * vjsr / vss - idiff)
  d(Ca_nsr)/dtime = iup - itr * vjsr / vnsr - ileak
  d(Ca_jsr)/dtime = bcsqn * (itr - irelcicr)
  bcsqn = 1 / (1 + kmcsqn * csqnbar / (Ca_jsr + kmcsqn)^2)
  bmyo = 1 / (1 + cbar * kmc / (Ca_i + kmc)^2 + kmt * tbar / (Ca_i + kmt)^2)
  bss = 1 / (1 + BSRmax * KmBSR / (KmBSR + Ca_ss)^2 + BSLmax * KmBSL / (KmBSL + Ca_ss)^2)